Enzyme: protein-secreting ATPase
EC 7.4.2.8
Class: Translocases > Catalysing the translocation of amino acids and peptides > Linked to the hydrolysis of a nucleoside triphosphate
Systematic name: ATP phosphohydrolase (protein-secreting)

[Reaction]
* ATP + H2O + cellular protein[side 1] = ADP + phosphate + cellular protein[side 2]

[Substrates]
* ATP; H2O; cellular protein[side 1]

[Products]
* ADP; phosphate; cellular protein[side 2]

[Comment]
* A non-phosphorylated, non-ABC (ATP-binding cassette) ATPase that is involved in protein transport. There are several families of enzymes included here, e.g. ATP-hydrolysing enzymes of the general secretory pathway (Sec or Type II), of the virulence-related secretory pathway (Type III) and of the conjugal DNA-protein transfer pathway (Type IV). Type II enzymes occur in bacteria, archaea and eucarya, whereas type III and type IV enzymes occur in bacteria where they form components of a multi-subunit complex.

[Orthologs]
* flagellum-specific ATP synthase (fliI, K02412): E. coli fliI
* type IV secretion system protein VirD4 (virD4, lvhD4, K03205)
* preprotein translocase subunit SecA (secA, K03070): Arabidopsis SECA2, AGY1; E. coli secA
* type IV secretion system protein TrbB (trbB, K20527)
* type IV secretion system protein PtlH (ptlH, K12083)
* type III secretion system ATPase (spaL, K22506)
* type IV secretion system protein VirB11 (virB11, lvhB11, K03196)
* ATP synthase in type III secretion protein N (yscN, sctN, K03224)
* general secretion pathway protein E (gspE, K02454): E. coli gspE
* type IV secretion system protein VirB4 (virB4, lvhB4, K03199)
* type IV secretion system protein PtlC (ptlC, K12080)
* type IV secretion system protein TrbE (trbE, K20530)
* pilus assembly protein CpaF (cpaF, tadA, K02283)
* cag pathogenicity island protein 23 (cag23, K12108)

[History]
* EC 7.4.2.8 created 2000 as EC 3.6.3.50, transferred 2018 to EC 7.4.2.8

[References]
* Saier MH Jr et al. Two novel families of bacterial membrane proteins concerned with nodulation, cell division and transport. Mol Microbiol 11:841-7 (1994) PMID:8022262
* Mecsas JJ and Strauss EJ. Molecular mechanisms of bacterial virulence: type III secretion and pathogenicity islands. Emerg Infect Dis 2:270-88 (1996) PMID:8969244
* Thomas JD et al. The general secretion pathway of Erwinia carotovora subsp. carotovora: analysis of the membrane topology of OutC and OutF. Microbiology 143 ( Pt 3):713-20 (1997) PMID:9084158
* Baker B et al. Signaling in plant-microbe interactions. Science 276:726-33 (1997) PMID:9115193
* Martinez A et al. Identification of an additional member of the secretin superfamily of proteins in Pseudomonas aeruginosa that is able to function in type II protein secretion. Mol Microbiol 28:1235-46 (1998) PMID:9680212
* Schuch R and Maurelli AT. The mxi-Spa type III secretory pathway of Shigella flexneri requires an outer membrane lipoprotein, MxiM, for invasin translocation. Infect Immun 67:1982-91 (1999) PMID:10085046
